A biochemical reaction

Equation
Nucleoside triphosphate + H2O <=> NDP + Orthophosphate

Compounds
- H2O (C00001, H2O)
- Orthophosphate (C00009, H3PO4)
- Nucleoside triphosphate (C00201, C5H12O13P3R)
- NDP (C00454, C5H11O10P2R)

Substrate-product pairs
- Nucleoside triphosphate / NDP (RC00002)

The reaction described above: NTP phosphohydrolase
KEGG reaction R02319

Enzymes
- nucleoside-triphosphate phosphatase (EC 3.6.1.15)
- apyrase (EC 3.6.1.5)

Comment
- first step of two-step reaction (see R10443, R02319+R10442)

Cross-references
- RHEA: 23683 64919
